nup62l (ZFIN:ZDB-GENE-030131-8491)
Organism: Danio rerio
Type: Gene Ontology causal activity model

Annotated activities:
- nup62l acts causally upstream of or within digestive tract development [mutant phenotype: PMID 25605329]
- nup62l acts causally upstream of or within exocrine pancreas development [mutant phenotype: PMID 25605329]
- nup62l acts causally upstream of or within positive regulation of canonical Wnt signaling pathway [mutant phenotype: PMID 25605329]
- nup62l acts causally upstream of or within heart development [mutant phenotype: PMID 25605329]
- nup62l acts causally upstream of or within liver development [mutant phenotype: PMID 25605329]
- nup62l acts causally upstream of or within dorsal/ventral pattern formation [mutant phenotype: PMID 25605329]
- nup62l acts causally upstream of or within negative regulation of BMP signaling pathway [mutant phenotype: PMID 25605329]
- nup62l acts causally upstream of or within protein import into nucleus [direct assay: PMID 25605329]
- nup62l acts causally upstream of or within convergent extension [mutant phenotype: PMID 25605329]
- nup62l has protein binding; input ctnnb2 [physical interaction: PMID 25605329]
- nup62l has protein binding; input ctnnb1 [physical interaction: PMID 25605329]